[alpha-D,D-Hep-(1->3)]3-alpha-D-Glu-(1->3)-[alpha-D-Glu-(1->6)]3-alpha-D,D-Hep-(1->3)-beta-L-Fuc-(1->3)-alpha-D-GlcNAc-diphospho-ditrans,octacis-undecaprenol (cpd47374) in ModelSEED biochemistry

formula C121H201NO60P2, charge -2, mass 2691.837; SMILES CC(=O)N[C@H]1[C@@H](OP(=O)([O-])OP(=O)([O-])OC/C=C(/C)CC/C=C(/C)CC/C=C(/C)CC/C=C(/C)CC/C=C(/C)CC/C=C(/C)CC/C=C(/C)CC/C=C(/C)CC/C=C(\C)CC/C=C(\C)CCC=C(C)C)O[C@H](CO)[C@@H](O)[C@@H]1O[C@H]1O[C@@H](C)[C@@H](O)[C@@H](O[C@H]2O[C@H]([C@@H](CO)O[C@H]3O[C@H](CO[C@H]4O[C@H](CO[C@H]5O[C@H](CO)[C@@H](O)[C@H](O[C@H]6O[C@H](CO)[C@@H](O)[C@H](O[C@H]7O[C@H]([C@H](O)CO)[C@@H](O)[C@H](O[C@H]8O[C@H]([C@H](O)CO)[C@@H](O)[C@H](O[C@H]9O[C@H]([C@H](O)CO)[C@@H](O)[C@H](O)[C@@H]9O)[C@@H]8O)[C@@H]7O)[C@H]6O)[C@H]5O)[C@@H](O)[C@H](O)[C@H]4O)[C@@H](O)[C@H](O)[C@H]3O)[C@@H](O)[C@H](O)[C@@H]2O)[C@@H]1O; InChIKey UDFDQKPHFPSTEZ-OYNMYKSBSA-L

MetaCyc CPD2DNV-31

Formed in:
- ADP-D-glycero-D-manno-heptose + [alpha-D,D-Hep-(1->3)]2-alpha-D-Glu-(1->3)-[alpha-D-Glu-(1->6)]3-alpha-D,D-Hep-(1->3)-beta-L-Fuc-(1->3)-alpha-D-GlcNAc-diphospho-ditrans,octacis-undecaprenol <=> ADP + H+ + [alpha-D,D-Hep-(1->3)]3-alpha-D-Glu-(1->3)-[alpha-D-Glu-(1->6)]3-alpha-D,D-Hep-(1->3)-beta-L-Fuc-(1->3)-alpha-D-GlcNAc-diphospho-ditrans,octacis-undecaprenol (rxn60295)
Consumed in:
- UDP-N-acetylglucosamine + [alpha-D,D-Hep-(1->3)]3-alpha-D-Glu-(1->3)-[alpha-D-Glu-(1->6)]3-alpha-D,D-Hep-(1->3)-beta-L-Fuc-(1->3)-alpha-D-GlcNAc-diphospho-ditrans,octacis-undecaprenol <=> UDP + H+ + alpha-D-GlcNAc-(1->2)-[alpha-D,D-Hep-(1->3)]3-alpha-D-Glu-(1->3)-[alpha-D-Glu-(1->6)]3-alpha-D,D-Hep-(1->3)-beta-L-Fuc-(1->3)-alpha-D-GlcNAc-diphospho-ditrans,octacis-undecaprenol (rxn57381)